A drug

[Properties]
- Type: Cellular therapy product

[Efficacy]
- Antineoplastic, Anti-BCMA CAR-T cell

[Diseases]
- Multiple myeloma

[Targets]
- TNFRSF17 (BCMA, CD269)

[Pathways of the targets]
- Cytokine-cytokine receptor interaction (hsa04060)
- Intestinal immune network for IgA production (hsa04672)

This drug is Idecabtagene vicleucel (USAN).
KEGG drug D11556
Also called: Abecma (TN)

[Classification]
- Anatomical Therapeutic Chemical (ATC) classification > L ANTINEOPLASTIC AND IMMUNOMODULATING AGENTS > L01 ANTINEOPLASTIC AGENTS > L01X OTHER ANTINEOPLASTIC AGENTS > L01XL Antineoplastic cell and gene therapy > L01XL07 Idecabtagene vicleucel
- Target-based classification of drugs > Signaling molecules and receptors > Cytokine receptors > Tumor necrosis factor receptors > TNFRSF17 (BCMA, CD269)
- New drug approvals in the USA [br08319.html] > Cellular and gene therapy products
- New drug approvals in Europe [br08329.html] > European public assessment reports (EPAR) authorised medicine
- New drug approvals in Europe [br08329.html] > Cellular and gene therapy products
- New drug approvals in Japan [br08318.html] > Cellular and gene therapy products
- New drug approvals in the USA, Europe and Japan [br08328.html] > Approval dates by FDA, EMA and PMDA

[Comment]
- ATC code: L01XL07
- Product: D11556<US>

[Cross-references]
- PubChem: 384585532
